EC 2.5.1.75: tRNA dimethylallyltransferase (BRENDA) (part 1 of 2)
Reaction: dimethylallyl diphosphate + adenine37 in tRNA = diphosphate + N6-dimethylallyladenine37 in tRNA
Class: Transferases > Transferring alkyl or aryl groups, other than methyl groups > Transferring alkyl or aryl groups, other than methyl groups (only sub-subclass identified to date)
Synonyms: A37 isopentenyltransferase, DELTA2-isopentenyl pyrophosphate:transfer ribonucleic acid DELTA2-isopentenyltransferase, DELTA2-isopentenyl pyrophosphate:tRNA-DELTA2-isopentenyl transferase, dimethylallyl(D2-isopentenyl) diphosphate:tRNA transferase, DMATase, IPT, IPT2, IPT9, isopentenyl transferase, isopentenyltransferase, isopentenyltransferase, transfer ribonucleate, MhIPT3, MiaA, Mod5, prenyltransferase, Tit1, transfer ribonucleate isopentenyltransferase, TRIT1, tRNA IPT, tRNA isopentenyltransferase, tRNA-IPT, tRNA-IPT1
MetaCyc pathways: cis-zeatin biosynthesis
BRENDA pathways: glutathione metabolism
KEGG pathways: Biosynthesis of secondary metabolites; Glutathione metabolism; Zeatin biosynthesis

Protein in Escherichia coli: studied in [Rosenbaum 1972, Bartz 1972, Leung 1997, Motorin 1997, Moore 1997, Soderberg 2000, Soderberg 2001]
Reaction and mechanism in Escherichia coli: dimethylallyl diphosphate + adenine37 in tRNA = diphosphate + N6-dimethylallyladenine37 in tRNA (mechanism) [Leung 1997, Motorin 1997]; dimethylallyl diphosphate + adenine37 in tRNA = diphosphate + N6-dimethylallyladenine37 in tRNA (ordered sequential mechanism for substrate binding) [Moore 1997]
Substrates and products in Escherichia coli: dimethylallyl diphosphate + adenine37 in tRNA -> diphosphate + N6-dimethylallyladenine37 in tRNA (tRNA lacking the isopentenyl modification normally present in vivo) [Rosenbaum 1972]; dimethylallyl diphosphate + adenine37 in tRNA -> diphosphate + N6-dimethylallyladenine37 in tRNA (specific for DELTA2-isopentenyl phosphate) [Rosenbaum 1972]; dimethylallyl diphosphate + adenine37 in tRNA -> diphosphate + N6-dimethylallyladenine37 in tRNA (no reaction with DELTA3-isopentenyl diphosphate) [Rosenbaum 1972]; dimethylallyl diphosphate + adenine37 in tRNA -> diphosphate + N6-dimethylallyladenine37 in tRNA (mycoplasma species (kid) tRNA) [Bartz 1972]; dimethylallyl diphosphate + adenine37 in tRNA -> diphosphate + N6-dimethylallyladenine37 in tRNA [Leung 1997]; dimethylallyl diphosphate + adenine37 in tRNA -> diphosphate + N6-dimethylallyladenine37 in tRNA (recognition mode of substrate, structural features of substrate tRNA) [Motorin 1997]; dimethylallyl diphosphate + adenine37 in tRNAPhe -> diphosphate + N6-dimethylallyladenine37 in tRNAPhe (product: enzyme transfers the dimethylallyl moiety of dimethylallyl diphosphate to A37, located adjacent to the anticodon in undermodified tRNAPhe) [Moore 1997]; dimethylallyl diphosphate + adenosine 37 in tRNA-Phe -> N6-(dimethylallyl)adenosine37 in tRNAPhe + diphosphate [Moore 1997]; enzyme does not bind dimethylallyl diphosphate in absence of tRNA [Moore 1997]; dimethylallyl diphosphate + GCGGACUCAAAAUCCGC -> diphosphate + GCGGACUCAAAAUCCGC containing 6-dimethylallyladenosine (chemically synthesized 17-base RNA oligoribonucleotide minihelix based on variations in the anticodon stem-loop of unmodified Escherichia coli tRNAPhe) [Soderberg 2000]; dimethylallyl diphosphate + GGCCAUUGAAAAUGGCC -> diphosphate + GGCCAUUGAAAAUGGCC containing 6-dimethylallyladenosine (chemically synthesized 17-base RNA oligoribonucleotide minihelix based on variations in the anticodon stem-loop of unmodified Escherichia coli tRNAPhe) [Soderberg 2000]; dimethylallyl diphosphate + GGGAAUUGAAAAUUCCC -> diphosphate + GGCCAUUGAAAAUGGCC containing 6-dimethylallyladenosine (chemically synthesized 17-base RNA oligoribonucleotide minihelix based on variations in the anticodon stem-loop of unmodified Escherichia coli tRNAPhe) [Soderberg 2000]; dimethylallyl diphosphate + GGGCAUUGAAAAUGCCC -> diphosphate + GGGCAUUGAAAAUGCCC containing 6-dimethylallyladenosine (chemically synthesized 17-base RNA oligoribonucleotide minihelix based on variations in the anticodon stem-loop of unmodified Escherichia coli tRNAPhe) [Soderberg 2000]
Substrates and products in Escherichia coli: dimethylallyl diphosphate + GGGGAUUGAAAAAGGGG -> diphosphate + GGGGAUUGAAAAAGGGG containing 6-dimethylallyladenosine (chemically synthesized 17-base RNA random coil oligoribonucleotide based on variations in the anticodon stem-loop of unmodified Escherichia coli tRNAPhe) [Soderberg 2000]; dimethylallyl diphosphate + GGGGAUUGAAAAUCCCC -> diphosphate + GGGGAUUGAAAAAGGGG containing 6-dimethylallyladenosine (chemically synthesized 17-base RNA oligoribonucleotide minihelix based on variations in the anticodon stem-loop of unmodified Escherichia coli tRNAPhe) [Soderberg 2000]; dimethylallyl diphosphate + GGGGAUUGAAAGUCCCC -> diphosphate + GGGGAUUGAAAGUCCCC containing 6-dimethylallyladenosine (chemically synthesized 17-base RNA oligoribonucleotide minihelix based on variations in the anticodon stem-loop of unmodified Escherichia coli tRNAPhe) [Soderberg 2000]; dimethylallyl diphosphate + GGGGAUUGAGAAUCCCC -> diphosphate + GGGGAUUGAGAAUCCCC containing 6-dimethylallyladenosine (chemically synthesized 17-base RNA oligoribonucleotide minihelix based on variations in the anticodon stem-loop of unmodified Escherichia coli tRNAPhe) [Soderberg 2000]; dimethylallyl diphosphate + GGGGGUUGAAAACCCCC -> diphosphate + GGGGGUUGAAAACCCCC containing 6-dimethylallyladenosine (chemically synthesized 17-base RNA oligoribonucleotide minihelix based on variations in the anticodon stem-loop of unmodified Escherichia coli tRNAPhe) [Soderberg 2000]; The A36-A37-A38 motif, which is completely conserved in tRNAs modified by the enzyme, is important for modification. A helix-loop structure is essential for recognition [Soderberg 2000]; dimethylallyl diphosphate + seventeen-base RNA oligonucleotide -> diphosphate + seventeen-base RNA oligonucleotide containing 6-dimethylallyladenosine (sequence 5'GCGGACUCAAAAUCCGC3', RNA oligonucleotide based on the unmodified stem-loop region of tRNAPhe) [Soderberg 2001]
Metals and ions in Escherichia coli: Mg2+ (required) [Rosenbaum 1972]; Mg2+ (3.3 mM) [Rosenbaum 1972]; Mn2+ (can partially replace Mg2+ in activation) [Rosenbaum 1972]; divalent cation (required for full activity) [Bartz 1972]
Inhibitors (-) in Escherichia coli: diphosphate [Rosenbaum 1972]; EDTA [Rosenbaum 1972]; high ionic strength [Rosenbaum 1972]; ADP (competitive to DELTA2-isopentenyl diphosphate) [Leung 1997]; ATP (competitive to DELTA2-isopentenyl diphosphate) [Leung 1997]
KM in Escherichia coli: KM for tRNA substrates is around 3 nM [Leung 1997]; 0.000632 mM for DELTA2-isopentenyl diphosphate [Leung 1997]; 0.000096 mM for adenosine 37 in tRNA-Phe (pH 7.5, 37°C) [Moore 1997]; 0.0032 mM for dimethylallyl diphosphate (pH 7.5, 37°C) [Moore 1997]; 0.0031 mM for GGGGAUUGAGAAUCCCC (pH 7.5, 37°C) [Soderberg 2000]; 0.0033 mM for GGGGAUUGAAAGUCCCC (pH 7.5, 37°C) [Soderberg 2000]; 0.0045 mM for GGCCAUUGAAAAUGGCC (pH 7.5, 37°C) [Soderberg 2000]; 0.0047 mM for GGGGAUUGAAAAUCCCC (pH 7.5, 37°C) [Soderberg 2000]; 0.0065 mM for GCGGACUCAAAAUCCGC (pH 7.5, 37°C) [Soderberg 2000]; 0.012 mM for GGGCAUUGAAAAUGCCC (pH 7.5, 37°C) [Soderberg 2000]; 0.019 mM for GGGGAUUGAAAAAGGGG (pH 7.5, 37°C) [Soderberg 2000]; 0.022 mM for GGGAAUUGAAAAUUCCC (pH 7.5, 37°C) [Soderberg 2000]; 0.059 mM for GGGGGUUGAAAACCCCC (pH 7.5, 37°C) [Soderberg 2000]; 1.4 mM for dimethylallyl diphosphate (mutant Y47S, pH 8.0) [Soderberg 2001]; 1.5 mM for seventeen-base RNA oligonucleotide (mutant H67F, pH 8.0) [Soderberg 2001]; 2.2 mM for dimethylallyl diphosphate (wild-type, pH 8.0) [Soderberg 2001]; 2.3 mM for dimethylallyl diphosphate (mutant Q253A, pH 8.0) [Soderberg 2001]; 2.8 mM for seventeen-base RNA oligonucleotide (mutant D42A, pH 8.0) [Soderberg 2001]; 2.9 mM for dimethylallyl diphosphate (mutant D42A, pH 8.0) [Soderberg 2001]; 3.2 mM for seventeen-base RNA oligonucleotide (wild-type, pH 8.0) [Soderberg 2001]; 3.5 mM for dimethylallyl diphosphate (mutant Y47F, pH 8.0) [Soderberg 2001]; 4.4 mM for seventeen-base RNA oligonucleotide (mutant Y47F, pH 8.0) [Soderberg 2001]; 7.2 mM for seventeen-base RNA oligonucleotide (mutant R217A, pH 8.0) [Soderberg 2001]; 8.9 mM for seventeen-base RNA oligonucleotide (mutant Y47S, pH 8.0) [Soderberg 2001]; 10 mM for dimethylallyl diphosphate (mutant K56A, pH 8.0) [Soderberg 2001]; 12 mM for seventeen-base RNA oligonucleotide (mutant T54A, pH 8.0) [Soderberg 2001]; 13 mM for dimethylallyl diphosphate (mutant T54A, pH 8.0) [Soderberg 2001]; 16 mM for seventeen-base RNA oligonucleotide (mutant T108A, pH 8.0) [Soderberg 2001]; 22 mM for dimethylallyl diphosphate (mutant T108A, pH 8.0) [Soderberg 2001]; 27 mM for dimethylallyl diphosphate (mutant d164A, pH 8.0) [Soderberg 2001]; 27 mM for seventeen-base RNA oligonucleotide (mutant d164A, pH 8.0) [Soderberg 2001]; 45 mM for seventeen-base RNA oligonucleotide (mutant Q282A, pH 8.0) [Soderberg 2001]; 50 mM for dimethylallyl diphosphate (mutant H67F, pH 8.0) [Soderberg 2001]; 50 mM for seventeen-base RNA oligonucleotide (mutant K56A, pH 8.0) [Soderberg 2001]
KM in Escherichia coli: 56 mM for seventeen-base RNA oligonucleotide (mutant Q253A, pH 8.0) [Soderberg 2001]; 60 mM for dimethylallyl diphosphate (mutant Q282A, pH 8.0) [Soderberg 2001]; 75 mM for seventeen-base RNA oligonucleotide (mutant R167A, pH 8.0) [Soderberg 2001]; 114 mM for dimethylallyl diphosphate (mutant R217A, pH 8.0) [Soderberg 2001]
kcat in Escherichia coli: 0.001 s-1 for GGGGAUUGAAAAAGGGG (pH 7.5, 37°C) [Soderberg 2000]; 0.0039 s-1 for GGGGAUUGAAAGUCCCC (pH 7.5, 37°C) [Soderberg 2000]; 0.111 s-1 for GGGGGUUGAAAACCCCC (pH 7.5, 37°C) [Soderberg 2000]; 0.26 s-1 for GCGGACUCAAAAUCCGC (pH 7.5, 37°C) [Soderberg 2000]; 0.67 s-1 for GGGAAUUGAAAAUUCCC (pH 7.5, 37°C) [Soderberg 2000]; 0.67 s-1 for GGCCAUUGAAAAUGGCC (pH 7.5, 37°C) [Soderberg 2000]; 0.75 s-1 for GGGGAUUGAGAAUCCCC (pH 7.5, 37°C) [Soderberg 2000]; 0.79 s-1 for GGGCAUUGAAAAUGCCC (pH 7.5, 37°C) [Soderberg 2000]; 1 s-1 for GGGGAUUGAAAAUCCCC (pH 7.5, 37°C) [Soderberg 2000]; 0.002 s-1 for seventeen-base RNA oligonucleotide (mutant Y47S, pH 8.0) [Soderberg 2001]; 0.007 s-1 for seventeen-base RNA oligonucleotide (mutant R217A, pH 8.0) [Soderberg 2001]; 0.009 s-1 for seventeen-base RNA oligonucleotide (mutant D42A, pH 8.0) [Soderberg 2001]; 0.07 s-1 for seventeen-base RNA oligonucleotide (mutant T108A, pH 8.0) [Soderberg 2001]; 0.07 s-1 for seventeen-base RNA oligonucleotide (mutant T54A, pH 8.0) [Soderberg 2001]; 0.15 s-1 for seventeen-base RNA oligonucleotide (mutant D164A, pH 8.0) [Soderberg 2001]; 0.18 s-1 for seventeen-base RNA oligonucleotide (mutant H67F, pH 8.0) [Soderberg 2001]; 0.19 s-1 for seventeen-base RNA oligonucleotide (wild-type, pH 8.0) [Soderberg 2001]; 0.23 s-1 for seventeen-base RNA oligonucleotide (mutant Y47F, pH 8.0) [Soderberg 2001]; 0.3 s-1 for seventeen-base RNA oligonucleotide (mutnat Q282A, pH 8.0) [Soderberg 2001]
Specific activity in Escherichia coli: 0.053 µmol/min/mg [Rosenbaum 1972]; 1.15 µmol/min/mg (pH 7.5, 37°C) [Moore 1997]
Variants in Escherichia coli: D153A (at least 25% of wild-type activity) [Soderberg 2001]; D164A (increase in Km for both substrates) [Soderberg 2001]; D42A (20fold decrease in kcat) [Soderberg 2001]; E173A (at least 25% of wild-type activity) [Soderberg 2001]; E229A (substantial increase in Km for RNA, dimethylallyl diphosphate becomes inhibitory at higher concentrations) [Soderberg 2001]; F84A (at least 25% of wild-type activity) [Soderberg 2001]; H67F (25fold increase in Km for dimethylallyl diphosphate) [Soderberg 2001]; K23A (increase in Km for both substrates) [Soderberg 2001]; K280A (increase in Km for both substrates) [Soderberg 2001]; K56A (15fold increase in Km for RNA, dimethylallyl diphosphate becomes inhibitory at higher concentrations) [Soderberg 2001]; Q253A (18fold increase in Km for RNA, dimethylallyl diphosphate becomes inhibitory at higher concentrations) [Soderberg 2001]; Q282A (increase in both Km and kcat value) [Soderberg 2001]; R167A (increase in Km for both substrates) [Soderberg 2001]; R170A (increase in Km for both substrates) [Soderberg 2001]; R213A (at least 25% of wild-type activity) [Soderberg 2001]; R217A (increase in Km and decrease in kcat for dimethylallyl diphosphate) [Soderberg 2001]; R281A (at least 25% of wild-type activity) [Soderberg 2001]; S178A (at least 25% of wild-type activity) [Soderberg 2001]; S43A (at least 25% of wild-type activity) [Soderberg 2001]; T108A (increase in Km for both substrates) [Soderberg 2001]; T19A (about 600fold decrease in kcat) [Soderberg 2001]; T24A (increase in Km for both substrates) [Soderberg 2001]; T275A (at least 25% of wild-type activity) [Soderberg 2001]; T54A (increase in Km for both substrates) [Soderberg 2001]; W285A (at least 25% of wild-type activity) [Soderberg 2001]; Y111F (at least 25% of wild-type activity) [Soderberg 2001]; Y111S (at least 25% of wild-type activity) [Soderberg 2001]; Y47F (at least 25% of wild-type activity) [Soderberg 2001]; Y47S (100fold decrease in kcat) [Soderberg 2001]
Subunits in Escherichia coli: monomer (1 * 34700, SDS-PAGE) [Moore 1997]
Molecular weight in Escherichia coli: 55000 Da [Bartz 1972]; 34700 Da (1 * 34700, SDS-PAGE) [Moore 1997]; 37800 Da (gel fitlration) [Moore 1997]
pH optimum in Escherichia coli: 7.5 [Rosenbaum 1972]; 6.5-9 (broad) [Moore 1997]
pH range in Escherichia coli: 6-9 (about 50% of maximum activity at pH 6 and pH 9, below pH 5 activity is totally abolished) [Rosenbaum 1972]
Stability in Escherichia coli: not stable to ammonium sulfate precipitation [Rosenbaum 1972]
Storage in Escherichia coli: 0°C, stable for 1 month [Rosenbaum 1972]; -78°C, stable for several months [Moore 1997]; 0°C, stable for at least one week [Moore 1997]
Purification in Escherichia coli: recombinant enzyme [Moore 1997]

Protein in Saccharomyces cerevisiae: studied in [Kline 1969]; MOD5 (P07884) [Zhou 2008, Lamichhane 2011]
Reaction and mechanism in Saccharomyces cerevisiae: dimethylallyl diphosphate + adenine37 in tRNA = diphosphate + N6-dimethylallyladenine37 in tRNA (ordered substrate binding) [Zhou 2008]
Natural substrates and products in Saccharomyces cerevisiae: dimethylallyl diphosphate + adenine37 in tRNA -> diphosphate + N6-dimethylallyladenine37 in tRNA (biosynthesis of N6-(DELTA2-isopentenyl)adenosine which several species of tRNA contain adjacent to the 3'-end of the anticodon) [Kline 1969]
Substrates and products in Saccharomyces cerevisiae: dimethylallyl diphosphate + adenine37 in tRNA -> diphosphate + N6-dimethylallyladenine37 in tRNA (specific for DELTA2-isopentenyl phosphate) [Kline 1969]; dimethylallyl diphosphate + adenine37 in tRNA -> diphosphate + N6-dimethylallyladenine37 in tRNA (no reaction with DELTA3-isopentenyl diphosphate) [Kline 1969]; dimethylallyl diphosphate + adenine37 in tRNA -> diphosphate + N6-dimethylallyladenine37 in tRNA (no reaction with homologous native tRNA or homologous, permanganate-treated tRNA (permanganate specifically cleaves the DELTA2-isopentenyl groups of tRNA leaving adenosine residues)) [Kline 1969]; dimethylallyl diphosphate + adenine37 in tRNA -> diphosphate + N6-dimethylallyladenine37 in tRNA (the enzyme from both yeast and rat liver catalyzes a significant incorporation of DELTA2-isopentenyl groups into untreated E. coli B tRNA) [Kline 1969]; enzyme recognizes the tRNA substrate through indirect sequence readout. The targeted nucleotide A37 flips out from the anticodon loop of tRNA and flips into a channel in DMATase, where it meets its reaction partner dimethylallyl diphosphate, which enters the channel from the opposite end. Structural changes accompanying the transfer reaction result in disengagement of DMATase-tRNA interaction near the reaction center [Zhou 2008]; dimethylallyl diphosphate + adenosine 37 in tRNACys -> N6-(dimethylallyl)adenosine37 in tRNACys + diphosphate [Lamichhane 2011]; dimethylallyl diphosphate + adenosine 37 in tRNASer -> N6-(dimethylallyl)adenosine37 in tRNASer + diphosphate [Lamichhane 2011]; dimethylallyl diphosphate + adenosine 37 in tRNATrpCCA -> N6-(dimethylallyl)adenosine37 in tRNATrpCCA + diphosphate [Lamichhane 2011]; dimethylallyl diphosphate + adenosine 37 in tRNATyr -> N6-(dimethylallyl)adenosine37 in tRNATyr + diphosphate [Lamichhane 2011]
Metals and ions in Saccharomyces cerevisiae: Mg2+ (required) [Kline 1969]; Mg2+ (optimal concentration: 5 mM) [Kline 1969]; Mn2+ (can partially replace Mg2+ in activation) [Kline 1969]
Inhibitors (-) in Saccharomyces cerevisiae: diphosphate [Kline 1969]; EDTA [Kline 1969]; iodoacetamide [Kline 1969]; p-mercuribenzoate [Kline 1969]
Variants in Saccharomyces cerevisiae: K127D (activity similar to wild-type) [Lamichhane 2011]; K181H (selective disproportionate decrease in activity toward several substrates) [Lamichhane 2011]; mutation of the enzyme in its G34 recognition loop region debilitates it differentially for its G34 substrates [Lamichhane 2011]; Y84S (activity similar to wild-type) [Lamichhane 2011]
pH optimum in Saccharomyces cerevisiae: 7.5-8 [Kline 1969]
pH range in Saccharomyces cerevisiae: 7-9.5 (pH 7: about 95% of maximum activity, pH 9.5: about 45% of maximum activity) [Kline 1969]
Crystal structure in Saccharomyces cerevisiae: DMATase-tRNACys complex in four distinct forms, which provide snapshots of the RNA modification reaction catalyzed by DMATase [Zhou 2008]
Purification in Saccharomyces cerevisiae: partial [Kline 1969]
Names used in Saccharomyces cerevisiae: DMATase [Zhou 2008]; Mod5 [Lamichhane 2011]

Protein in Homo sapiens: TRIT1 (Q9H3H1) [Golovko 2000, Golovko 2007, Lamichhane 2011, Takenouchi 2019, Khalique 2020]; TRIT1 (Q3T7C6) [Spinola 2005]
Substrates and products in Homo sapiens: dimethylallyl diphosphate + adenine37 in tRNA -> diphosphate + N6-dimethylallyladenine37 in tRNA [Golovko 2000, Golovko 2007]; dimethylallyl diphosphate + adenosine37 in tRNATrpCCA -> N6-(dimethylallyl)adenosine37 in tRNATrpCCA + diphosphate [Lamichhane 2011]
Metals and ions in Homo sapiens: Zn2+ (sequence contains a C2H2 Zn-finger-like motif) [Golovko 2000]
Function in Homo sapiens: physiological function (Trit1 exhibits substrate-specific restriction against Schizosaccharomyces pombe cytosolic tRNATrpCCA-A37-A38. Position 32 of tRNATrpCCA may be a conditional determinant for substrate-specific i6A37 modification by Trit1) [Khalique 2020]
Localisation in Homo sapiens: cytosol [Khalique 2020]; mitochondrion (Trit1 encodes an amino-terminal mitochondrial targeting sequence that directs mitochondrial import and modification of mitochondrial-tRNAs) [Khalique 2020]
Source tissue in Homo sapiens: A-549 cell [Spinola 2005]; lung (normal and tumor tissue) [Spinola 2005]
Variants in Homo sapiens: an N-terminal deletion construct 57-467 is inactive on both the mitochondrial and cytosolic tRNA substrates [Khalique 2020]; R17E (mutation in the basic amphipathic helix component of the predicted mitochondrial targeting sequence, mutant accumulates mostly in nuclei and is not found to localize to mitochondria. Mutation decreases modification of mitochondrial but not cytosolic tRNAs upon expression in both Saccharomyces cerevisiae and Schizosaccharomyces pombe) [Khalique 2020]; R21E (mutation in the basic amphipathic helix component of the predicted mitochondrial targeting sequence, mutant accumulates mostly in nuclei and is not found to localize to mitochondria. Mutation decreases modification of mitochondrial but not cytosolic tRNAs upon expression in both Saccharomyces cerevisiae and Schizosaccharomyces pombe) [Khalique 2020]; T32A (mutant is inactive on both the mitochondrial and cytosolic tRNA substrates) [Khalique 2020]
Cloning in Homo sapiens: expressed in Nicotiana tabacum cultivar Wisconsin 38 [Golovko 2007]
Application in Homo sapiens: medicine (expression of full-length transcript is downregulated 6-14fold in lung adenocarcinomas compared to normal tissue. A549-cells transfected to express the functional enzyme form significantly smaller colonies with reduced scattering on the edges and have only limited ability to induce tumors in nude mice) [Spinola 2005]; medicine (identification of compound heterozygous missense mutations, i.e. c.244A>G p.(Met82Val) in exon 2 in the maternally derived allele, and c.1034A>G p.(Tyr345Cys) in exon 9 in the paternally derived allele, in Trit1 in a girl with a developmental delay, frequent episodes of seizures induced by febrile illness, and myoclonic epilepsy. In peripheral blood and urine, a marked decrease in both i6A and ms2i6A modifications is observed. The mitochondrial disorder is caused by defective tRNA isopentenylation arising from a loss-of-function mutation in Trit1) [Takenouchi 2019]
Names used in Homo sapiens: TRIT1 [Spinola 2005, Lamichhane 2011, Takenouchi 2019]; tRNA-IPT [Spinola 2005]

Protein in Mus musculus: Trit1 (Q80UN9) [Fradejas 2013]
Natural substrates and products in Mus musculus: dimethylallyl diphosphate + adenine37 in tRNA([Ser]Sec) -> diphosphate + N6-dimethylallyladenine37 in tRNA([Ser]Sec) [Fradejas 2013]
Substrates and products in Mus musculus: dimethylallyl diphosphate + adenine37 in tRNA([Ser]Sec) -> diphosphate + N6-dimethylallyladenine37 in tRNA([Ser]Sec) (tRNA[Ser]Sec modification assay with [14C]DMAPP and in vitro transcribed tRNA[Ser]Sec. Incubation of in vitro transcribed tRNA[Ser]Sec with recombinant Trit1 transfers [14C]dimethylallyl diphosphate to tRNA[Ser]Sec reveals that 37A>G tRNA[Ser]Sec is resistant to isopentenylation by Trit1) [Fradejas 2013]
Metals and ions in Mus musculus: Mg2+ (required) [Fradejas 2013]
Function in Mus musculus: malfunction (knockdown of Trit1 reduces expression of selenoproteins. Trit1 proteins carrying the D55G or T32A mutations exhibit significantly reduced specific activity of 50% and 10%of wild-type respectively. Overexpression of TRIT1 does not increase selenoprotein expression in HepG2 cells) [Fradejas 2013]; physiological function (mammalian Trit1 is a tRNA([Ser]Sec)-isopentenyl transferase required for full selenoprotein expression, full expression of selenoproteins requires modification of tRNA[Ser]Sec, including N6-isopentenylation of base A37) [Fradejas 2013]
Source tissue in Mus musculus: NIH-3T3 cell [Fradejas 2013]
Variants in Mus musculus: D55G (site-directed mutagenesis, the mutant shows 50% reduced specific activity compared to the wild-type enzyme) [Fradejas 2013]; knockdown of enzyme TRIT1 in NIH-3T3 cells by stable expression of shRNA. GPx1 expression is highly sensitive to tRNA[Ser]Sec modification in mouse liver expressing only tRNA[Ser]Sec carrying a 37A>G substitution, GPx1 levels in murine NIH-3T3 cells expressing the Trit1-knockdown construct are significantly reduced compared with control cells [Fradejas 2013]; T32A (site-directed mutagenesis, the mutant shows 90% reduced specific activity compared to the wild-type enzyme) [Fradejas 2013]
pH optimum in Mus musculus: 7.5 (assay at) [Fradejas 2013]
Temperature optimum in Mus musculus: 37 °C (assay at) [Fradejas 2013]
Cloning in Mus musculus: recombinant expression of His-tagged enzyme in Escherichia coli, recombinant overexpression of enzyme TRIT1 NIH 3T3 cells, recombinant overexpression of TRIT1 in HepG2 cells [Fradejas 2013]
Purification in Mus musculus: recombinant expression of His-tagged enzyme from Escherichia coli by nickel affinity chromatography [Fradejas 2013]
Names used in Mus musculus: dimethylallyl:tRNA[Ser]Sec transferase [Fradejas 2013]; DMAPP:tRNA[Ser]Sec transferase [Fradejas 2013]; TRIT1 [Fradejas 2013]; tRNA([Ser]Sec)-isopentenyl transferase [Fradejas 2013]

Protein in Zea mays: studied in [Holtz 1978]
Substrates and products in Zea mays: dimethylallyl diphosphate + adenine37 in tRNA -> diphosphate + N6-dimethylallyladenine37 in tRNA (no reaction with DELTA3-isopentenyl diphosphate) [Holtz 1978]
Metals and ions in Zea mays: Mg2+ (3-5 mM) [Holtz 1978]
Inhibitors (-) in Zea mays: diphosphate [Holtz 1978]; EDTA [Holtz 1978]
KM in Zea mays: KM of substrates and tRNA from various species [Holtz 1978]
Source tissue in Zea mays: kernel [Holtz 1978]; leaf [Holtz 1978]; root tip [Holtz 1978]
Subunits in Zea mays: monomer (1 * 60000, SDS-PAGE) [Holtz 1978]
Molecular weight in Zea mays: 60000 Da (gel filtration, SDS-PAGE) [Holtz 1978]
pH optimum in Zea mays: 7.8 [Holtz 1978]
Temperature optimum in Zea mays: 37 °C [Holtz 1978]
Storage in Zea mays: -18°C, 0.59 mg bovine serum albumin/ml, 50% glycerol, purified enzyme loses 80% of activity after 14 days [Holtz 1978]; -18°C, 50% glycerol, partially purified enzyme stable for 3 months [Holtz 1978]

Protein in Salmonella enterica: miaA (P37724) (gene miaA) [Subedi 2015]
Natural substrates and products in Salmonella enterica: dimethylallyl diphosphate + adenine37 in tRNA -> diphosphate + N6-dimethylallyladenine37 in tRNA [Subedi 2015]
Substrates and products in Salmonella enterica: dimethylallyl diphosphate + adenine37 in tRNATrp -> diphosphate + N6-dimethylallyladenine37 in tRNATrp (isopentenylaion of the A37 within the ACSLTrp sequence, detailed spectrometrical reaction analysis, overview) [Subedi 2015]; the minimal substrate for bacterial MiaA is the anticodon stem loop (ACSL) of targeted tRNA molecules [Subedi 2015]
Metals and ions in Salmonella enterica: Mg2+ (required) [Subedi 2015]
KM in Salmonella enterica: Michaelis-Menten steady-state kinetics [Subedi 2015]
Function in Salmonella enterica: evolution (while absent in eukaryotes, some facultative bacteria use a non-heme diiron enzyme [MiaE, 2-methylthio-N6-isopentenyladenosine(37)-tRNA monooxygenase] to catalyze the O2-dependent hydroxylation of ms2i6A37 to produce 2-methylthio-N6-(4-hydroxyisopentenyl)-adenosine (ms2io6A37), comparison of MiaA and MiaE catalytic reactions, overview) [Subedi 2015]; metabolism (the enzyme is involved in the hypermodification enzyme pathway for 2-methylthio-N6-(4-hydroxyisopentenyl)-adenosine (ms2io6A37) synthesis. within the anticodon stem loop of tRNA, nucleotide modifications are frequently observed at position 34 (the wobble position) or position 37 (3' adjacent to the anticodon), nearly all eukaryotic and bacterial tRNAs that read codons starting with U are modified by the enzymes MiaA and MiaB and contain the ms2i6A modification) [Subedi 2015]; physiological function (enzyme MiaA catalyzes the nucleophilic substitution of the dimethylallyl group from dimethylallyl diphosphate (DMAPP) to the exocyclic 6-amino nitrogen of A37 (N6) to yield N6-isopentenyladenosine (i6A37) with release of inorganic diphosphate) [Subedi 2015]
pH optimum in Salmonella enterica: 7.5 (assay at) [Subedi 2015]
Temperature optimum in Salmonella enterica: 22 °C (assay at) [Subedi 2015]
Cloning in Salmonella enterica: gene miaA, DNA and amino acid sequence determination and analysis, recombinant expression of the enzyme as maltose-binding-protein fusion protein in Escherichia coli strain BL21(DE3) [Subedi 2015]
Purification in Salmonella enterica: recombinant MBP-tagged enzyme from Escherichia coli strain BL21(DE3) by amylose affinity chromatography, tag cleavage by TEV protease, and [Subedi 2015]
Names used in Salmonella enterica: dimethylallyl (DELTA2-isopentenyl)diphosphate-tRNA transferase [Subedi 2015]; MiaA [Subedi 2015]

Protein in Schizosaccharomyces pombe: tit1 (Q9UT75) [Lamichhane 2011]
Natural substrates and products in Schizosaccharomyces pombe: dimethylallyl diphosphate + tRNATrpCCA -> tRNATrpCCA containing N6-(dimethylallyl)adenosine + diphosphate [Lamichhane 2011]
Substrates and products in Schizosaccharomyces pombe: dimethylallyl diphosphate + adenosine 37 in tRNASer -> N6-(dimethylallyl)adenosine37 in tRNASer + diphosphate [Lamichhane 2011]; dimethylallyl diphosphate + adenosine 37 in tRNATrpCCA -> N6-(dimethylallyl)adenosine37 in tRNATrpCCA + diphosphate [Lamichhane 2011]; dimethylallyl diphosphate + adenosine 37 in tRNATyrGUA -> N6-(dimethylallyl)adenosine37 in tRNATyrGUA + diphosphate [Lamichhane 2011]; dimethylallyl diphosphate + oligo-RNA -> oligo-RNA containing N6-(dimethylallyl)adenosine + diphosphate (substrates are 17-nt or 19-nt synthetic oligo-RNAs representing anticondon stem-loops as minihelix analogs of tRNAs. Only the anticodon stem-loops with a predicted stem of 6 bp are efficiently modified) [Lamichhane 2011]; anticondon stem-loops with substitutions as in Ser-G36, Ser-G37, and Ser-G36,G38 greatly diminish activity, and Ser-C38 and Ser-U38 are not modified, while Ser-G38 is a substrate [Lamichhane 2011]
Variants in Schizosaccharomyces pombe: deletion of 55 amino acids from the C terminus or mutation of both cysteines of the C2H2 Zn finger to alanine leads to inactivity with all of the anticodon stem-loop minihelices tested and with tRNAs [Lamichhane 2011]; T12A (inactive) [Lamichhane 2011]
Names used in Schizosaccharomyces pombe: A37 isopentenyltransferase [Lamichhane 2011]; Mod5 [Lamichhane 2011]; Tit1 [Lamichhane 2011]

References:
[Kline 1969] Kline, L.K.; Fittler, F.; Hall, R.H. N6-(delta-2-isopentenyl) adenosine. Biosynthesis in transfer ribonucleic acid in vitro (1969), Biochemistry, 8, 4361-4371.
[Rosenbaum 1972] Rosenbaum, N.; Gefter, M.L. DELTA 2 -isopentenylpyrophosphate: transfer ribonucleic acid 2 -isopentenyltransferase from Escherichia coli. Purification and properties of the enzyme (1972), J. Biol. Chem., 247, 5675-5680.
[Bartz 1972] Bartz, J.K.; Soell, D. N6-(2-isopentenyl) adenosine: biosynthesis in vitro in transfer RNA by an enzyme purified from Escherichia coli (1972), Biochimie, 54, 31-39.
[Holtz 1978] Holtz, J.; Klämbt, D. tRNA isopentenyltransferase from Zea mays L. Characterization of the isopentenylation reaction of tRNA, oligo (A) and other nucleic acids (1978), Hoppe-Seyler's Z. Physiol. Chem., 359, 89-101.
[Leung 1997] Leung, H.C.E.; Chen, Y.; Winkler, M.E. Regulation of substrate recognition by the MiaA tRNA prenyltransferase modification enzyme of Escherichia coli K-12 (1997), J. Biol. Chem., 272, 13073-13083.
[Golovko 2000] Golovko, A.; Hjalm, G.; Sitbon, F.; Nicander, B. Cloning of a human tRNA isopentenyl transferase (2000), Gene, 258, 85-93.
[Motorin 1997] Motorin, Y.; Bec, G.; Tewari, R.; Grosjean, H. Transfer RNA recognition by the Escherichia coli D2-isopentenyl-pyrophosphate:tRNA D2-isopentenyl transferase: dependence on the anticodon arm structure (1997), RNA, 3, 721-733.
[Spinola 2005] Spinola, M.; Galvan, A.; Pignatiello, C.; Conti, B.; Pastorino, U.; Nicander, B.; Paroni, R.; Dragani, T.A. Identification and functional characterization of the candidate tumor suppressor gene TRIT1 in human lung cancer (2005), Oncogene, 24, 5502-5509.
[Golovko 2007] Golovko, A.; Sitbon, F.; Tillberg, E.; Nicander, B. Expression of a human tRNA isopentenyltransferase in tobacco reveals a developmental role for tRNA isopentenyladenosine (2007), Funct. Plant Biol., 34, 654-661.
[Moore 1997] Moore, J.A.; Poulter, C.D. Escherichia coli dimethylallyl diphosphate:tRNA dimethylallyltransferase: a binding mechanism for recombinant enzyme (1997), Biochemistry, 36, 604-614.
[Soderberg 2000] Soderberg, T.; Poulter, C.D. Escherichia coli dimethylallyl diphosphate:tRNA dimethylallyltransferase: essential elements for recognition of tRNA substrates within the anticodon stem-loop (2000), Biochemistry, 39, 6546-6553.
[Soderberg 2001] Soderberg, T.; Poulter, C.D. Escherichia coli dimethylallyl diphosphate:tRNA dimethylallyltransferase: site-directed mutagenesis of highly conserved residues (2001), Biochemistry, 40, 1734-1740.
[Zhou 2008] Zhou, C.; Huang, R.H. Crystallographic snapshots of eukaryotic dimethylallyltransferase acting on tRNA: insight into tRNA recognition and reaction mechanism (2008), Proc. Natl. Acad. Sci. USA, 105, 16142-16147.
[Lamichhane 2011] Lamichhane, T.N.; Blewett, N.H.; Maraia, R.J. Plasticity and diversity of tRNA anticodon determinants of substrate recognition by eukaryotic A37 isopentenyltransferases (2011), RNA, 17, 1846-1857.
[Fradejas 2013] Fradejas, N.; Carlson, B.A.; Rijntjes, E.; Becker, N.P.; Tobe, R.; Schweizer, U. Mammalian Trit1 is a tRNA([Ser]Sec)-isopentenyl transferase required for full selenoprotein expression (2013), Biochem. J., 450, 427-432.
[Subedi 2015] Subedi, B.P.; Corder, A.L.; Zhang, S.; Foss, F.W.; Pierce, B.S. Steady-state kinetics and spectroscopic characterization of enzyme-tRNA interactions for the non-heme diiron tRNA-monooxygenase, MiaE (2015), Biochemistry, 54, 363-376.
[Takenouchi 2019] Takenouchi, T.; Wei, F.Y.; Suzuki, H.; Uehara, T.; Takahashi, T.; Okazaki, Y.; Kosaki, K.; Tomizawa, K. Noninvasive diagnosis of TRIT1-related mitochondrial disorder by measuring i6 A37 and ms2 i6 A37 modifications in tRNAs from blood and urine samples (2019), Am. J. Med. Genet. A, 179, 1609-1614 .
[Khalique 2020] Khalique, A.; Mattijssen, S.; Haddad, A.F.; Chaudhry, S.; Maraia, R.J. Targeting mitochondrial and cytosolic substrates of TRIT1 isopentenyltransferase Specificity determinants and tRNA-i6A37 profiles (2020), PLoS Genet., 16, e1008330 .